Organism: Arabidopsis thaliana
Source: ATRM (Arabidopsis Transcriptional Regulatory Map)

Activated targets (1):
- CYTC-2 (AT4G10040), cytochrome c-2: PMID 19098132

Regulon: GBF3 regulon
Regulator gene: AT2G46270, G-box binding factor 3
